MNXR154718: Transport of ArgCysGly, Extracellular

Reaction: PMF (MNXM01) [side 1] + Arginyl-Cystinyl-Glycine (MNXM744623) [side 1] = PMF (MNXM01) [side 2] + Arginyl-Cystinyl-Glycine (MNXM744623) [side 2]
Mass and charge balanced. Transport between compartments.
Compounds:
- PMF (MNXM01; mnx:PMF), H, charge 1, SMILES [H+]
- Arginyl-Cystinyl-Glycine (MNXM744623; biggM:argcysgly), C11H23N6O4S, charge 1, SMILES NC(=[NH2+])NCCC[C@@H](N)C(=O)N[C@@H](CS)C(=O)NCC(=O)O

The same reaction in each source database:
- BiGG ARGCYSGLYt (Transport of ArgCysGly, Extracellular): H+ [cytosol] + Arginyl-Cystinyl-Glycine [cytosol] = H+ [extracellular] + Arginyl-Cystinyl-Glycine [extracellular]
- VMH ARGCYSGLYt: h [extracellular] + Arginyl-Cystinyl-Glycine [extracellular] => h [cytosol] + Arginyl-Cystinyl-Glycine [cytosol]
